Tetraisopropylpyrophosphamide
Gallotia galloti, Comparative Toxicogenomics Database, MeSH D013770

Tetraisopropylpyrophosphamide results in decreased activity of protein:
- BCHE (PMID 12558160)
